Glycan: (Gal)3 (GlcNAc)5 (LFuc)1 (Man)3 (Neu5Ac)3
KEGG glycan G04435

[Properties]
  Mass: 3026.8
  Composition: (Gal)3 (GlcNAc)5 (LFuc)1 (Man)3 (Neu5Ac)3

[Cross-references]
  CCSD
  GlyTouCan: G65226QM
  JCGGDB: JCGG-STR010949
